Organism: Acidithiobacillus ferrooxidans (Thiobacillus ferrooxidans)

Sub-pathway: AMP from IMP
Step 1 of 2: Adenylosuccinate synthetase, gene purA, UniProt P52151, EC 6.3.4.4
  IMP + L-aspartate + GTP = N(6)-(1,2-dicarboxyethyl)-AMP + GDP + phosphate + 2 H(+) [RHEA:15753]
  Cofactors: Mg(2+)
  Location: Cytoplasm
  Function: Plays an important role in the de novo pathway of purine nucleotide biosynthesis. Catalyzes the first committed step in the biosynthesis of AMP from IMP.
  Evidence for the pathway: by sequence model

Pathway: AMP biosynthesis via de novo pathway (purine metabolism) in Acidithiobacillus ferrooxidans (Thiobacillus ferrooxidans).
